EC 3.4.22.47: gingipain K (BRENDA) (part 2 of 2)

Kato, T.; Tsuda, T.; Inaba, H.; Kawai, S.; Okahashi, N.; Shibata, Y.; Abiko, Y.; Amano, A. Porphyromonas gingivalis gingipains cause G(1) arrest in osteoblastic/stromal cells (2008), Oral Microbiol. Immunol., 23, 158-164.
Organisms: Porphyromonas gingivalis, Porphyromonas gingivalis ATCC 33277
Protein: strain ATCC33277 [Porphyromonas gingivalis, Porphyromonas gingivalis ATCC 33277]
Natural substrates and products: gingipains reduce cyclin expression and cause early G1 arrest, leading to the inhibition of cellular proliferation in murine ST2 osteoblastic/stromal cells, overview [Porphyromonas gingivalis, Porphyromonas gingivalis ATCC 33277]
Variants: construction of enzyme-deficient mutants KDP136 with DELTArgpADELTArgpBDELTAkgp, and KDP129 with DELTArgpADELTArgpB. The mutants do not, in contrast to the wild-type enzyme, inhibit cellular proliferation and don not arrest the cell cycle in the G0/G1 phase as well as decrease the expression levels of the cell-cycle regulatory molecules cyclin D and cyclin E in murine ST2 cells, overview [Porphyromonas gingivalis]
Cloning: expression of wild-type and mutant enzymes in murine ST2 osteoblastic/stromal cells [Porphyromonas gingivalis]
Names used: gingipain K [Porphyromonas gingivalis]; KGP [Porphyromonas gingivalis]

Stathopoulou, P.G.; Benakanakere, M.R.; Galicia, J.C.; Kinane, D.F. The host cytokine response to Porphyromonas gingivalis is modified by gingipains (2009), Oral Microbiol. Immunol., 24, 11-17.
Organisms: Porphyromonas gingivalis
Protein: strains ATCC33277 and W50/ATCC 53978
Natural substrates and products: interleukin-1beta + H2O -> ? (biological inactivation and degradation, low activity, cytokine degradation is mainly the result of Lys-gingipain); interleukin-6 + H2O -> ? (biological inactivation and degradation); interleukin-8 + H2O -> ? (biological inactivation and degradation); extracellular gingipain protease activities cause a lack of secondary cytokine response in human cells after challenge with live Porphyromonas gingivalis
Substrates and products: acetyl-lysine-4-nitroanilide + H2O -> acetyl-lysine + 4-nitroaniline; interleukin-1beta + H2O -> ? (low activity); interleukin-6 + H2O -> ?; interleukin-8 + H2O -> ?
Inhibitors (-): Nalpha-benzoyl-Phe-Lys-chloromethyl ketone (a specific inhibitor of lysine gingipain)
Variants: gingipain-deficient Porphyromonas gingivalis mutants lacking both Arg- and Lys-gingipains are unable to induce interleukin-1beta, interleukin-6, and interleukin-8 degradation
pH optimum: 7.4 (assay at)
Temperature optimum: 37 °C (assay at)
Names used: KGP; Lys-gingipain; lysine gingipain

Taiyoji, M.; Shitomi, Y.; Taniguchi, M.; Saitoh, E.; Ohtsubo, S. Identification of proteinaceous inhibitors of a cysteine proteinase (an Arg-specific gingipain) from Porphyromonas gingivalis in rice grain, using targeted-proteomics approaches (2009), J. Proteome Res., 8, 5165-5174.
Organisms: Porphyromonas gingivalis
Substrates and products: CBZ-Phe-Arg-4-methyl-coumaryl-7-amide + H2O -> ?
Inhibitors (-): rice grain extract (a rice protein fraction is shown to have Rgp inhibitory activities. Comprehensive affinity chromatography and MS analyses results in the identification of 4 proteins a 26 kDa globulin, a plant lipid transfer/trypsin-alpha amylase inhibitor, the RA17 seed allergen, and an alpha amylase/trypsin inhibitor proteins accounting for 90% of the inhibitory activity. Inhibitory activity against Rgp is 20fold higher than that against Kgp)
Molecular weight: 50000 Da (SDS-PAGE)
pH optimum: 7.5 (assay at)
Temperature optimum: 40 °C (assay at)
Names used: KGP; Lys-gingipain

Kantyka, T.; Latendorf, T.; Wiedow, O.; Bartels, J.; Glaeser, R.; Dubin, G.; Schroeder, J.M.; Potempa, J.; Meyer-Hoffert, U. Elafin is specifically inactivated by RgpB from Porphyromonas gingivalis by distinct proteolytic cleavage (2009), Biol. Chem., 390, 1313-1320.
Organisms: Porphyromonas gingivalis
Protein: kgp (B2RLK2)
Natural substrates and products: elafin + H2O -> ? (all three gingipains have the ability to degrade elafin (endogenous inhibitor secreted by epithelial cells))
Substrates and products: MeoSuc-Ala-Ala-Pro-Val-4-nitroanilide + H2O -> ?
pH optimum: 8 (assay at)
Temperature optimum: 37 °C (assay at)
Names used: KGP; Lys-gingipain

Stathopoulou, P.; Galicia, J.; Benakanakere, M.; Garcia, C.; Potempa, J.; Kinane, D. Porphyromonas gingivalis induce apoptosis in human gingival epithelial cells through a gingipain-dependent mechanism (2009), BMC Microbiol., 9, 107.
Organisms: Porphyromonas gingivalis
Inhibitors (-): zFKck (human gingvial epithelial cells treated with Kgp-specific inhibitor leupeptin and challenged with Porphyromonas gingivalis cells do not undergo apoptosis)
Function: malfunction (Porphyromonas gingivalis triple mutant RgpA/RgpB/Kgp cells or the Lys-gingipain (Kgp) mutant K1A cells do not induce apoptosis in human gingvial epithelial cells); physiological function (live Porphyromonas gingivalis can invoke gingival epithelial cell apoptosis in a time and dose dependent manner with significant apoptosis occurring between 12 and 24 hours of challenge via a gingipain-dependent mechanism. Either arginine or lysine gingipains are necessary and sufficient factors in Porphyromonas gingivalis elicited apoptosis)
Names used: KGP; Lys-gingipain

Saiki, K.; Konishi, K. The role of Sov protein in the secretion of gingipain protease virulence factors of Porphyromonas gingivalis (2010), FEMS Microbiol. Lett., 302, 166-174.
Organisms: Porphyromonas gingivalis
Substrates and products: N-(p-tosyl)-Gly-Pro-Lys-4-nitroanilide + H2O -> N-(p-tosyl)-Gly-Pro-Lys + 4-nitroaniline
Localisation: outer membrane (outer membrane protein Sov paticipates in the secretion of Lys-gingipain)
pH optimum: 8 (assay at)
Temperature optimum: 37 °C (assay at)
Names used: Lys-gingipain

Haruyama, K.; Yoshimura, A.; Naito, M.; Kishimoto, M.; Shoji, M.; Abiko, Y.; Hara, Y.; Nakayama, K. Identification of a gingipain-sensitive surface ligand of Porphyromonas gingivalis that induces Toll-like receptor 2- and 4-independent NF-kappaB activation in CHO cells (2009), Infect. Immun., 77, 4414-4420.
Organisms: Porphyromonas gingivalis
Function: malfunction (using Porphyromonas gingivalis null mutant KDP136 (triple mutant for RgpA/RgpB/Kgp) gingipain-sensitive ligand are identified. Two proteins encoded by protein-coding sequence PGN_0748 and PGN_0728 are obtained)
Names used: KGP; Lys-gingipain

Furuta, N.; Takeuchi, H.; Amano, A. Entry of Porphyromonas gingivalis outer membrane vesicles into epithelial cells causes cellular functional impairment (2009), Infect. Immun., 77, 4761-4770.
Organisms: Porphyromonas gingivalis
Natural substrates and products: focal adhesion kinase + H2O -> ? (Kgp is responsible for degradation of integrin-related molecules); paxillin + H2O -> ? (Kgp is responsible for degradation of integrin-related molecules)
Function: malfunction (Porphyromonas gingivalis secretes outer membrane vesicles that contain major virulence factors, including Arg-gingipain and Lys-gingipain. Kgp-null membrane vesicles enter the cells and degrade transferrin receptor, while they scarcely degrade paxillin and focal adhesion kinase); physiological function (following entry of Porphyromonas gingivalis membrane vesicles into host cells, membrane vesicle-associated gingipains degrade cellular functional molecules such as transferrin receptor and paxillin/FAK, resulting in cellular impairment, indicating that Porphyromonas gingivalis membrane vesicles are potent vehicles for transmission of virulence factors into host cells)
Localisation: vesicle (Porphyromonas gingivalis secretes outer membrane vesicles that contain major virulence factors, including Arg-gingipain and Lys-gingipain)
Names used: KGP; Lys-gingipain

Nhien, N.T.; Huy, N.T.; Naito, M.; Oida, T.; Uyen, D.T.; Huang, M.; Kikuchi, M.; Harada, S.; Nakayama, K.; Hirayama, K.; Kamei, K. Neutralization of toxic haem by Porphyromonas gingivalis haemoglobin receptor (2010), J. Biochem., 147, 317-325.
Organisms: Porphyromonas gingivalis
Function: physiological function (using erythrocyte and its membrane as a model, it is shown that recombinant HbR expressed in Escherichia coli can inhibit heme-induced haemolysis, probably through removing heme from the heme-membrane complex and lowering free heme toxicity by mediating dimerization of heme molecules)
Cloning: HbR domain is recombinantly expressed in Escherichia coli
Names used: gingipain; HbR (adhesin domain of gingipain which is able to bind heme as an iron nutrient source for Porphyromonas gingivalis)

Fitzpatrick, R.E.; Aprico, A.; Wijeyewickrema, L.C.; Pagel, C.N.; Wong, D.M.; Potempa, J.; Mackie, E.J.; Pike, R.N. High molecular weight gingipains from Porphyromonas gingivalis induce cytokine responses from human macrophage-like cells via a nonproteolytic mechanism (2009), J. Innate Immun., 1, 109-117.
Organisms: Porphyromonas gingivalis
Inhibitors (-): Pro-Phe-Arg-chloromethylketone
Function: physiological function (expression pattern of cytokines and their receptors in differentiated macrophages following exposure to active and inactive forms of the gingipains (HRgpA, RgpB and Kgp), using a cDNA array, quantitative PCR and ELISA analysis is determined. The results indicate that the adhesin subunits of the high molecular weight gingipains (HRgpA and Kgp) mediate strong upregulation of the expression of pro-inflammatory cytokines (interleukin-1beta and colony stimulatory factor) in macrophages)
Names used: KGP (high molecular weight form containing both catalytic and adhesin subunit); Lys-gingipain

Inomata, M.; Ishihara, Y.; Matsuyama, T.; Imamura, T.; Maruyama, I.; Noguchi, T.; Matsushita, K. Degradation of vascular endothelial thrombomodulin by arginine- and lysine-specific cysteine proteases from Porphyromonas gingivalis (2009), J. Periodontol., 80, 1511-1517.
Organisms: Porphyromonas gingivalis
Substrates and products: Nalpha-benzyloxycarbonyl-L-lysine 4-nitroanilide + H2O -> Nalpha-benzyloxycarbonyl-L-lysine + 4-nitroaniline; thrombomodulin + H2O -> ? (Lys-gingipain and Arg-gingipain cleave thrombomodulin in vitro)
Inhibitors (-): benzyloxycarbonyl-L-phenylalanyl-L-lysyl-acyloxyketone
Function: physiological function (gingipains induce the degradation and inactivation of endothelial thrombomodulin which may promote vascular coagulation and inflammation)
Temperature optimum: 37 °C (assay at)
Names used: KGP; Lys-gingipain

Giacaman, R.A.; Asrani, A.C.; Ross, K.F.; Herzberg, M.C. Cleavage of protease-activated receptors on an immortalized oral epithelial cell line by Porphyromonas gingivalis gingipains (2009), Microbiology, 155, 3238-3246.
Organisms: Porphyromonas gingivalis
Natural substrates and products: protease-activated receptor-2 + H2O -> ? (specific substrate for Lys-gingipain)
Function: malfunction (human keratinocyte Rgp-deficient and Kgp-deficient double mutant cells do not cleave protease-activated recptor-1 and -2. The single Kgp-negative mutant cleaves protease-activated recptor-1)
Names used: KGP; Lys-gingipain

Li, N.; Yun, P.; Nadkarni, M.; Ghadikolaee, N.; Nguyen, K.; Lee, M.; Hunter, N.; Collyer, C. Structure determination and analysis of a haemolytic gingipain adhesin domain from Porphyromonas gingivalis (2010), Mol. Microbiol., 76, 861-873.
Organisms: Porphyromonas gingivalis
Function: physiological function (the K2 domain of KgP induces haemolysis of erythrocytes in a dose-dependent manner that is augmented by the blocking of anion transport)
Crystal structure: the crystal structure of a domain within the haemagglutinin region of Kgp is reported here. The K2 domain structure is a jellyroll fold with two anti-parallel beta-sheets. This fold topology is shared with adhesive domains from functionally diverse receptors such as MAM domains, ephrin receptor ligand binding domains and a number of carbohydrate binding modules
Cloning: the gene fragment encoding the K2 domain (Ala1157-Gly1334) of Kgp from Porphyromonas gingivalis W83 is cloned into a modified vector pET-32a. The constructed plasmid is transformed into Escherichia coli BL21(DE3) competent cells for protein expression
Purification: using Ni-NTA chromatography and gel filtration
Names used: KGP; Lys-gingipain

Mahtout, H.; Chandad, F.; Rojo, J.M.; Grenier, D. Porphyromonas gingivalis mediates the shedding and proteolysis of complement regulatory protein CD46 expressed by oral epithelial cells (2009), Oral Microbiol. Immunol., 24, 396-400.
Organisms: Porphyromonas gingivalis
Substrates and products: CD46 + H2O -> ? (recombinant CD46 is degraded by Lys-gingipain in a dose-dependent manner); N-4-tosyl-Gly-Pro-Lys-4-nitroanilide + H2O -> N-4-tosyl-Gly-Pro-Lys + 4-nitroaniline
Inhibitors (-): tosyl-Lys-chloromethylketone
Temperature optimum: 37 °C (assay at)
Purification: Lys-gingipain is purified from the cell envelope extract of Porphyromonas gingivalis KDP112 by affinity chromatography on arginine Sepharose 4B
Names used: KGP; Lys-gingipain

Toh, E.C.; Dashper, S.G.; Huq, N.L.; Attard, T.J.; OBrien-Simpson, N.M.; Chen, Y.Y.; Cross, K.J.; Stanton, D.P.; Paolini, R.A.; Reynolds, E.C. Porphyromonas gingivalis cysteine proteinase inhibition by kappa-casein peptides (2011), Antimicrob. Agents Chemother., 55, 1155-1161.
Organisms: Porphyromonas gingivalis
Substrates and products: N-(p-tosyl)-Gly-Pro-Lys 4-nitroanilide + H2O -> ?
Inhibitors (-): kappa-casein (inhibits proteolytic activity associated with Porphyromonas gingivalis whole cells, purified RgpA-Kgp proteinase-adhesin complexes, and purified RgpB proteinase. The peptide kappa-casein(109-137) exhibits synergism with Zn(II) against both Arg- and Lys-specific proteinases. Active region for inhibition is identified as kappa-casein (117-137). Kappa-casein inhibits in an uncompetitive manner)
pH optimum: 8 (assay at)
Temperature optimum: 37 °C (assay at)
Names used: KGP

Dashper, S.G.; Pan, Y.; Veith, P.D.; Chen, Y.Y.; Toh, E.C.; Liu, S.W.; Cross, K.J.; Reynolds, E.C. Lactoferrin inhibits Porphyromonas gingivalis proteinases and has sustained biofilm inhibitory activity (2012), Antimicrob. Agents Chemother., 56, 1548-1556.
Organisms: Porphyromonas gingivalis
Substrates and products: N-(p-tosyl)-Gly-Pro-Lys 4-nitroanilide + H2O -> ?
Inhibitors (-): lactoferrin (inhibits both the Arg- and Lys-specific proteinase activities of Porphyromonas gingivalis whole cells by approximately 40% at 1 mg/ml and over 70% at 10 mg/ml. Lactoferrin inhibits both the Arg-specific and Lys-specific activities of purified Porphyromonas gingivalis 248 RgpA/Kgp proteinase-adhesin complexes by 96% at a concentration of 5 mg/mL)
pH optimum: 8 (assay at)
Temperature optimum: 37 °C (assay at)
Names used: KGP

Vincents, B.; Guentsch, A.; Kostolowska, D.; von Pawel-Rammingen, U.; Eick, S.; Potempa, J.; Abrahamson, M. Cleavage of IgG1 and IgG3 by gingipain K from Porphyromonas gingivalis may compromise host defense in progressive periodontitis (2011), FASEB J., 25, 3741-3750.
Organisms: Porphyromonas gingivalis
Substrates and products: IgG1 + H2O -> ? (The heavy chain of IgG1 is cleaved at a single site within the hinge region, generating Fab and Fc fragments); IgG3 + H2O -> ? (IgG3 is cleaved within the heavy chain and at several sites around the CH2 region)
KM: Investigation of the enzyme kinetics of IgG proteolysis by gingipain K, using FPLC- and isothermal titration calorimetry-based assays followed by Hill plots, reveal non-Michaelis-Menten kinetics involving a mechanism of positive cooperativity
Function: physiological function (gingipain K is an IgG protease of pathophysiological importance)
pH optimum: 8 (assay at)
Temperature optimum: 37 °C (assay at)
Names used: gingipain K

Maisetta, G.; Brancatisano, F.; Esin, S.; Campa, M.; Batoni, G. Gingipains produced by Porphyromonas gingivalis ATCC49417 degrade human-beta-defensin 3 and affect peptides antibacterial activity in vitro (2011), Peptides, 32, 1073-1077.
Organisms: Porphyromonas gingivalis
Substrates and products: human beta-defensin 3 + H2O -> ?
Inhibitors (-): cathepsin B inhibitor
Function: physiological function (results suggest that gingipains may have a role in the resistance of Porphyromonas gingivalis ATCC 49417 to human beta-defensin 3)
Temperature optimum: 37 °C (assay at)
Names used: gingipain K

Smalley, J.; Byrne, D.; Birss, A.; Wojtowicz, H.; Sroka, A.; Potempa, J.; Olczak, T. HmuY haemophore and gingipain proteases constitute a unique syntrophic system of haem acquisition by Porphyromonas gingivalis (2011), PLoS ONE, 6, e17182.
Organisms: Porphyromonas gingivalis
Substrates and products: oxyhaemoglobin + H2O -> ?
Function: metabolism (Porphyromonas gingivalis Lys-gingipain (Kgp) facilitates heme acquisition by HmuY (heme-binding protein))
Names used: gingipain K; KGP

Pomowski, A.; Uson, I.; Nowakowska, Z.; Veillard, F.; Sztukowska, M.N.; Guevara, T.; Goulas, T.; Mizgalska, D.; Nowak, M.; Potempa, B.; Huntington, J.A.; Potempa, J.; Gomis-Rueth, F.X. Structural insights unravel the zymogenic mechanism of the virulence factor gingipain K from Porphyromonas gingivalis, a causative agent of gum disease from the human oral microbiome (2017), J. Biol. Chem., 292, 5724-5735 .
Organisms: Porphyromonas gingivalis, Porphyromonas gingivalis W83
Protein: kgp (Q51817) [Porphyromonas gingivalis, Porphyromonas gingivalis W83]
Post-translational modification: proteolytic modification (gingipain K is secreted as a zymogen. It is inhibited by a pro-domain that is removed during extracellular activation. The isolated 209-residue pro-domain is a boomerang-shaped all-beta protein) [Porphyromonas gingivalis]
Crystal structure: sitting drop vapor diffusion method [Porphyromonas gingivalis]
Names used: KGP [Porphyromonas gingivalis]

Guevara, T.; Rodriguez-Banqueri, A.; Lasica, A.M.; Ksiazek, M.; Potempa, B.A.; Potempa, J.; Gomis-Rueth, F.X. Structural determinants of inhibition of Porphyromonas gingivalis gingipain K by KYT-36, a potent, selective, and bioavailable peptidase inhibitor (2019), Sci. Rep., 9, 4935 .
Organisms: Porphyromonas gingivalis, Porphyromonas gingivalis W83
Protein: kgp (Q51817) [Porphyromonas gingivalis, Porphyromonas gingivalis W83]
Inhibitors (-): benzyl-N-[(2S)-1-[[(3S)-7-amino-1-(benzylamino)-1,2-dioxoheptan-3-yl]amino]-5-(2-methyl-2-phenylhydrazinyl)-1,5-dioxopentan-2-yl]carbamate (i.e. KYT-36, peptide-derived, potent, bioavailable and highly selective inhibitor) [Porphyromonas gingivalis]
Localisation: extracellular [Porphyromonas gingivalis]
Source tissue: culture fluid [Porphyromonas gingivalis]
Crystal structure: sitting-drop vapor diffusion method, high-resolution (1.20 A) complex structure of the enzyme with KYT-36. Sub-nanomolar inhibition of Kgp is achieved by tight binding to the active-site cleft, which is covered for its sub-sites S3 through S1' under establishment of nine hydrophobic interactions, 14 hydrogen bonds and one salt bridge. In addition, an inhibitor carbonyl carbon that mimics the scissile carbonyl of substrates is pyramidalized and just 2.02 A away from the catalytic nucleophile of Kgp, C477Sgamma [Porphyromonas gingivalis]
Names used: KGP [Porphyromonas gingivalis]